Adamts1: innate immunity interactions
Curated in InnateDB. Organism: Mus musculus.

Shc1 interacts with Adamts1 (physical association). coimmunoprecipitation, aorta, PMID 18633106